Mazipredone hydrochloride
KEGG drug D08159
Also called: Depersolon (TN)

Properties:
Formula: C26H38N2O4. HCl
Exact mass: 478.2598
Mol weight: 479.05

Efficacy:
Anti-inflammatory (topical)

Comment:
Adrenal cortex hormone, glucocorticoid
Chemical structure group: DG01814

Cross-references:
CAS: 60-39-9
PubChem: 96024849
LigandBox: D08159
NIKKAJI: J342.690D
